EC 2.4.2.33: dolichyl-xylosyl-phosphate-protein xylosyltransferase (BRENDA)
Reaction: Dolichyl D-xylosyl phosphate + protein = dolichyl phosphate + D-xylosylprotein
Class: Transferases > Glycosyltransferases > Pentosyltransferases

Protein:
- hen; Gallus gallus [Waechter 1974]

Natural substrates and products:
- dolichyl D-xylosyl phosphate + protein -> ? (involved in glycoprotein biosynthesis); Gallus gallus [Waechter 1974]

Substrates and products:
- dolichyl D-xylosyl phosphate + protein -> dolichyl phosphate + D-xylosylprotein; Gallus gallus [Waechter 1974]

Metals and ions:
- Mn2+ (requirement); Gallus gallus [Waechter 1974]

Inhibitors (-):
- no inhibition by EDTA; Gallus gallus [Waechter 1974]

Localisation:
- membrane; Gallus gallus [Waechter 1974]

Source tissue:
- oviduct; Gallus gallus [Waechter 1974]

Temperature range:
- 37 °C (assay at); Gallus gallus [Waechter 1974]

References:
[Waechter 1974] Waechter, C.J.; Lucas, J.J.; Lennarz, W.J. Evidence for xylosyl lipids as intermediates in xylosyl transfers in hen oviduct membranes (1974), Biochem. Biophys. Res. Commun., 56, 343-350.